SOS DNA repair pathway in E
A group LASSO-based method for robustly inferring gene regulatory networks from multiple time-course datasets. Li-Zhi Liu, et al. BMC Syst Biol. 2014;8(Suppl 3):S1-S1. PMC4243122, F4

SOS DNA repair pathway in E. coli. The arrow represent activation while the flat arrow represents inhibition. Genes are in lower cases, proteins in capital letters.
